Pathway figure: Three DMSP biosynthetic pathways
Paper: Mechanistic insights into the dimethylsulfoniopropionate synthesis enzyme BurB. Nan Zhang, et al. Appl Environ Microbiol. 2025 Oct;91(10). PMC12542666, F1

Caption: Three DMSP biosynthetic pathways. The DMSP synthesis enzyme BurB focused in this study is colored in red. Dashed lines indicate the unconfirmed steps in the decarboxylation pathway. Met, methionine; SMM, S-methyl-methionine; SAH, S-adenosyl homocysteine; SAM, S-adenosyl methionine; MTOB, 4-methylthio-2-oxobutyrate; MTHB, 4-methylthio-2-hydroxybutyrate; DMSHB, 4-dimethylsulfonio-2-hydroxybutyrate; MTPA, 3-methylthiopropylamine; MMPA, methylmercaptopropionate
